A KEGG reference pathway (all organisms)

## Interactions and regulation
* Key: -> activation, -| inhibition, => induced expression, =| repressed expression, --- binding, -+- dissociation, ..> indirect effect, -/- lost interaction, ... state change.
* C2 -> C3
* C3 -> C3AR1
* C3AR1 -> NFKB1/RELA (indirect effect)
* NFKB1/RELA -/- NFKBIA
* NFKB1/RELA => TNF; IL1B; IL6; IL12A/IL12B; IL8
* C4 -> C3
* C5 -> C5AR1
* C5AR1 -> NFKB1/RELA (indirect effect)
* CD14 -> TLR4
* TLR4 -> the complex of MYD88 + TIRAP
* Ethanol -> C1QA/C1QB/C1QG
* Ethanol -> IL17A (indirect effect)
* IL17A -> the complex of IL17RA + IL17RC
* the complex of IL17RA + IL17RC -> NFKBIA (indirect effect)
* the complex of LY96 + TLR4 -> TRIF
* TRIF -> the complex of TRAF3 + TRAF6
* MYD88 -> the complex of IRAK1 + IRAK4
* the complex of IRAK1 + IRAK4 -> TRAF6
* TRAF6 -> the complex of MAP3K7 + MAP3K7IP1 + MAP3K7IP2
* the complex of MAP3K7 + MAP3K7IP1 + MAP3K7IP2 -> IKBKA/IKBKB/IKBKG (phosphorylation)
* IKBKA/IKBKB/IKBKG phosphorylates NFKBIA
* TRAF3 -> the complex of TBK1 + IKBKE
* the complex of TBK1 + IKBKE -> IRF3 (phosphorylation)
* IRF3 => IFNA; IFNB
* NFKB1/RELA => CXCL1_2_3
* TNFSF6 -> TNFRSF6
* TNFRSF6 -> FADD
* FADD -> CASP8
* CASP8 -> CASP3
* TNF -> TNFRSF1A
* TNFRSF1A -> the complex of FADD + TRADD; the complex of RIPK1 + TRADD
* TNFRSF1A -> SREBP1 (indirect effect)
* the complex of FADD + TRADD -> CASP8
* the complex of RIPK1 + TRADD -> the complex of MAP3K7 + MAP3K7IP3 + MAP3K7IP2
* the complex of MAP3K7 + MAP3K7IP3 + MAP3K7IP2 -> IKBKA/IKBKB/IKBKG (phosphorylation)
* SREBP1 -> SREBP1 (indirect effect)
* SREBP1 => FASN; ACACA; SCD; LPIN
* LPIN -> the complex of NR1C1 + PPARGC1A
* LPIN -| SREBP1
* the complex of NR1C1 + PPARGC1A => CPT1A; ACADVL; ACADM; ACOX1_3; FABP1
* ADIPOQ -> ADIPOR
* ADIPOR -> Calcium cation (indirect effect)
* Calcium cation -> CAMKK2
* CAMKK2 -> PRKAA/PRKAB/PRKAG (phosphorylation)
* PRKAA/PRKAB/PRKAG -> PPARGC1A; MLYCD (phosphorylation)
* PRKAA/PRKAB/PRKAG -| ACACB; ACACA (phosphorylation)
* PRKAA/PRKAB/PRKAG -> NAD+
* PRKAA/PRKAB/PRKAG -| SREBP1 (indirect effect)
* NAD+ -> SIRT1
* Ethanol -> MIR217 (indirect effect)
* Ethanol -| ADIPOR; PRKAA/PRKAB/PRKAG (indirect effect)
* Ethanol -> NOX4
* MIR217 -| SIRT1; TRA2 (indirect effect)
* TRA2 -> LPIN
* NOX4 -> Reactive oxygen species
* Reactive oxygen species -| AKT
* Reactive oxygen species -> MAP3K5; MAP2K3/MAP2K6; MAP3K14
* MAP3K5 -> MAP2K4/MAP2K7
* MAP2K4/MAP2K7 -> JNK (phosphorylation)
* AKT -> CTNNB1 (phosphorylation)
* AKT -| GSK3B (phosphorylation)
* GSK3B -| CTNNB1 (phosphorylation)
* CTNNB1 -> TCF7 group (TCF7, TCF7L1, TCF7L2, LEF1)
* TCF7 group => CCND1
* MAP2K3/MAP2K6 -> P38
* MAP3K14 -> IKBKA/IKBKB/IKBKG
* NFKBIA -/- RELA/NFKB1
* Acetaldehyde -| PRKAA/PRKAB/PRKAG (indirect effect)
* Malonyl-CoA -| CPT1A/CPT1B/CPT1C
* Reactive oxygen species -| PRKAA/PRKAB/PRKAG (indirect effect)

## Orthologs on the map
* S-(hydroxymethyl)glutathione dehydrogenase / alcohol dehydrogenase (frmA, ADH5, K00121) [EC 1.1.1.284, 1.1.1.1]: human ADH5; budding yeast SFA1; E. coli frmA
* aldehyde dehydrogenase (NAD+) (ALDH, K00128) [EC 1.2.1.3]: human ALDH2, ALDH1B1, ALDH3A2; budding yeast ALD5, HFD1, ALD3, ALD2, ALD4, ALD6
* aldehyde dehydrogenase family 9 member A1 (ALDH9A1, K00149) [EC 1.2.1.47, 1.2.1.3]: human ALDH9A1
* acyl-CoA oxidase (ACOX1_3, POX1, K00232) [EC 1.3.3.6]: human ACOX1, ACOX3; budding yeast POX1
* acyl-CoA dehydrogenase (ACADM, acd, K00249) [EC 1.3.8.7]: human ACADM
* stearoyl-CoA desaturase (Delta-9 desaturase) (SCD, desC, K00507) [EC 1.14.19.1]: human SCD, SCD5; budding yeast OLE1
* fatty acid synthase, animal type (FASN, K00665) [EC 2.3.1.85]: human FASN
* complement component 2 (C2, K01332) [EC 3.4.21.43]: human C2
* malonyl-CoA decarboxylase (MLYCD, K01578) [EC 4.1.1.9]: human MLYCD
* acetyl-CoA carboxylase / biotin carboxylase 2 (ACACB, K01946) [EC 6.4.1.2, 6.3.4.14, 2.1.3.15]: human ACACB
* catenin beta 1 (CTNNB1, K02105): human CTNNB1
* caspase 3 (CASP3, K02187) [EC 3.4.22.56]: human CASP3
* FAS-associated death domain protein (FADD, K02373): human FADD
* nuclear factor NF-kappa-B p105 subunit (NFKB1, K02580): human NFKB1
* transcription factor 7 (TCF7, TCF-1, K02620): human TCF7
* receptor-interacting serine/threonine-protein kinase 1 (RIPK1, RIP1, K02861) [EC 2.7.11.1]: human RIPK1
* glycogen synthase kinase 3 beta (GSK3B, K03083) [EC 2.7.11.26]: human GSK3B
* tumor necrosis factor superfamily, member 2 (TNF, TNFA, K03156): human TNF
* tumor necrosis factor receptor superfamily member 1A (TNFRSF1A, TNFR1, K03158): human TNFRSF1A
* tumor necrosis factor receptor type 1-associated DEATH domain protein (TRADD, K03171): human TRADD
* TNF receptor-associated factor 3 (TRAF3, K03174): human TRAF3
* TNF receptor-associated factor 6 (TRAF6, K03175) [EC 2.3.2.27]: human TRAF6
* complement C1q subcomponent subunit A (C1QA, K03986): human C1QA
* complement C1q subcomponent subunit B (C1QB, K03987): human C1QB
* complement C1q subcomponent subunit C (C1QG, K03988): human C1QC
* complement component 4 (C4, K03989): human C4B_2, C4A_2, C4A, C4B
* complement component 3 (C3, K03990): human C3
* complement component 5 (C5, K03994): human C5
* C3a anaphylatoxin chemotactic receptor (C3AR1, K04009): human C3AR1
* C5a anaphylatoxin chemotactic receptor 1 (C5AR1, CD88, K04010): human C5AR1
* tumor necrosis factor ligand superfamily member 6 (TNFSF6, FASL, K04389): human FASLG
* tumor necrosis factor receptor superfamily member 6 (TNFRSF6, FAS, K04390): human FAS
* monocyte differentiation antigen CD14 (CD14, K04391): human CD14
* caspase 8 (CASP8, K04398) [EC 3.4.22.61]: human CASP8
* TAK1-binding protein 1 (MAP3K7IP1, TAB1, K04403): human TAB1
* TAK1-binding protein 2 (MAP3K7IP2, TAB2, K04404): human TAB2
* mitogen-activated protein kinase kinase kinase 5 (MAP3K5, ASK1, K04426) [EC 2.7.11.25]: human MAP3K5
* mitogen-activated protein kinase kinase kinase 7 (MAP3K7, TAK1, K04427) [EC 2.7.11.25]: human MAP3K7
* mitogen-activated protein kinase kinase 4 (MAP2K4, MKK4, K04430) [EC 2.7.12.2]: human MAP2K4
* mitogen-activated protein kinase kinase 7 (MAP2K7, MKK7, K04431) [EC 2.7.12.2]: human MAP2K7
* mitogen-activated protein kinase kinase 3 (MAP2K3, MKK3, K04432) [EC 2.7.12.2]: human MAP2K3
* mitogen-activated protein kinase kinase 6 (MAP2K6, MKK6, K04433) [EC 2.7.12.2]: human MAP2K6
* mitogen-activated protein kinase 8/9/10 (c-Jun N-terminal kinase) (JNK, K04440) [EC 2.7.11.24]: human MAPK8, MAPK9, MAPK10
* p38 MAP kinase (P38, K04441) [EC 2.7.11.24]: human MAPK14, MAPK11, MAPK13, MAPK12; budding yeast HOG1
* RAC serine/threonine-protein kinase (AKT, K04456) [EC 2.7.11.1]: human AKT3, AKT1, AKT2
* mitogen-activated protein kinase kinase kinase 14 (MAP3K14, NIK, K04466) [EC 2.7.11.25]: human MAP3K14
* inhibitor of nuclear factor kappa-B kinase subunit alpha (IKBKA, IKKA, K04467) [EC 2.7.11.10]: human CHUK
* transcription factor 7-like 1 (TCF7L1, K04490): human TCF7L1
* transcription factor 7-like 2 (TCF7L2, K04491): human TCF7L2
* lymphoid enhancer-binding factor 1 (LEF1, K04492): human LEF1
* G1/S-specific cyclin-D1 (CCND1, K04503): human CCND1
* interleukin 1 beta (IL1B, K04519): human IL1B
* myeloid differentiation primary response protein MyD88 (MYD88, K04729): human MYD88
* interleukin-1 receptor-associated kinase 1 (IRAK1, K04730) [EC 2.7.11.1]: human IRAK1
* interleukin-1 receptor-associated kinase 4 (IRAK4, K04733) [EC 2.7.11.1]: human IRAK4
* NF-kappa-B inhibitor alpha (NFKBIA, K04734): human NFKBIA
* transcription factor p65 (RELA, K04735): human RELA
* interleukin 17 receptor A (IL17RA, CD217, K05164): human IL17RA
* interleukin 17 receptor C (IL17RC, IL17RL, K05166): human IL17RC
* lipopolysaccharide-binding protein (LBP, K05399): human LBP
* lymphocyte antigen 96 (LY96, MD-2, K05400): human LY96
* toll-interleukin 1 receptor (TIR) domain-containing adaptor protein (TIRAP, K05403): human TIRAP
* interleukin 6 (IL6, K05405): human IL6
* interleukin 12A (IL12A, K05406): human IL12A
* TANK-binding kinase 1 (TBK1, K05410) [EC 2.7.11.10]: human TBK1
* interferon regulatory factor 3 (IRF3, K05411): human IRF3
* interferon alpha (IFNA, K05414): human IFNA1, IFNA2, IFNA4, IFNA5, IFNA6, IFNA7, IFNA8, IFNA10, IFNA13, IFNA14, IFNA16, IFNA17, IFNA21
* interferon beta (IFNB, K05415): human IFNB1
* interleukin 12B (IL12B, K05425): human IL12B
* interleukin 17A (IL17A, CTLA8, K05489): human IL17A
* C-X-C motif chemokine 1/2/3 (CXCL1_2_3, GRO, K05505): human CXCL1, CXCL2, CXCL3
* toll-like receptor adapter molecule 1 (TRIF, K05842): human TICAM1
* sterol regulatory element-binding transcription factor 1 (SREBP1, SREBF1, K07197): human SREBF1
* 5'-AMP-activated protein kinase, catalytic alpha subunit (PRKAA, AMPK, K07198) [EC 2.7.11.31]: human PRKAA1, PRKAA2
* 5'-AMP-activated protein kinase, regulatory beta subunit (PRKAB, K07199): human PRKAB1, PRKAB2
* 5'-AMP-activated protein kinase, regulatory gamma subunit (PRKAG, K07200): human PRKAG2, PRKAG3, PRKAG1; budding yeast SNF4
* forkhead box protein O1 (FOXO1, K07201): human FOXO1
* alpha peroxisome proliferator-activated receptor gamma coactivator 1-alpha (PPARGC1A, PGC1A, K07202): human PPARGC1A
* inhibitor of nuclear factor kappa-B kinase subunit beta (IKBKB, IKKB, K07209) [EC 2.7.11.10]: human IKBKB
* inhibitor of nuclear factor kappa-B kinase subunit gamma (IKBKG, IKKG, K07210): human IKBKG
* inhibitor of nuclear factor kappa-B kinase subunit epsilon (IKBKE, IKKE, K07211) [EC 2.7.11.10]: human IKBKE
* peroxisome proliferator-activated receptor alpha (NR1C1, PPARA, K07294): human PPARA
* adiponectin (ADIPOQ, ACDC, K07296): human ADIPOQ
* adiponectin receptor (ADIPOR, PAQR1, K07297): human ADIPOR1, ADIPOR2; budding yeast IZH1, IZH3, IZH2, IZH4
* calcium/calmodulin-dependent protein kinase kinase 2 (CAMKK2, K07359) [EC 2.7.11.17]: human CAMKK2
* cytochrome P450 family 2 subfamily E1 (CYP2E1, K07415) [EC 1.14.14.-]: human CYP2E1
* fatty acid-binding protein 1, liver (FABP1, L-FABP, K08750): human FABP1
* carnitine O-palmitoyltransferase 1, liver isoform (CPT1A, K08765) [EC 2.3.1.21]: human CPT1C, CPT1A, CPT1B
* forkhead box protein O3 (FOXO3, K09408): human FOXO3
* very long chain acyl-CoA dehydrogenase (ACADVL, K09479) [EC 1.3.8.9]: human ACADVL
* interleukin 8 (IL8, CXCL8, K10030): human CXCL8
* toll-like receptor 4 (TLR4, CD284, K10160): human TLR4
* acetyl-CoA carboxylase / biotin carboxylase 1 (ACACA, K11262) [EC 6.4.1.2, 6.3.4.14, 2.1.3.15]: human ACACA, ACACB; budding yeast HFA1, ACC1
* NAD-dependent protein deacetylase sirtuin 1 (SIRT1, SIR2L1, K11411) [EC 2.3.1.286]: human SIRT1
* TAK1-binding protein 3 (MAP3K7IP3, TAB3, K12793): human TAB3
* transformer-2 protein (TRA2, K12897): human TRA2A, TRA2B
* alcohol dehydrogenase 1/7 (ADH1_7, K13951) [EC 1.1.1.1]: human ADH1A, ADH1B, ADH1C, ADH7
* alcohol dehydrogenase 6 (ADH6, K13952) [EC 1.1.1.1]: human ADH6
* alcohol dehydrogenase 4 (ADH4, K13980) [EC 1.1.1.1]: human ADH4
* aldehyde dehydrogenase family 7 member A1 (ALDH7A1, K14085) [EC 1.2.1.31, 1.2.1.8, 1.2.1.3]: human ALDH7A1
* phosphatidate phosphatase LPIN (LPIN, K15728) [EC 3.1.3.4]: human LPIN1, LPIN3, LPIN2; budding yeast PAH1
* microRNA 217 (MIR217, K17125): human MIR217
* carnitine O-palmitoyltransferase 1, muscle isoform (CPT1B, K19523) [EC 2.3.1.21]: human CPT1B
* carnitine O-palmitoyltransferase 1, brain isoform (CPT1C, K19524) [EC 2.3.1.21]: human CPT1C
* NADPH oxidase 4 (NOX4, RENOX, K21423) [EC 1.6.3.-]: human NOX4

## Compounds
* NAD+ (C00003)
* NADPH (C00005)
* NADP+ (C00006)
* Acetyl-CoA (C00024)
* Acetate (C00033)
* Acyl-CoA (C00040)
* Calcium cation (C00076)
* Malonyl-CoA (C00083)
* Acetaldehyde (C00084)
* Ethanol (C00469)
* Reactive oxygen species (C22381)

This pathway is Alcoholic liver disease.
KEGG reference pathway map04936
Class: Human Diseases > Endocrine and metabolic disease

Alcoholic liver disease (ALD) refers to the damages to the liver and its functions due to alcohol overconsumption. It ranges from simple steatosis to steatohepatitis, cirrhosis, and even hepatocellular carcinoma. Alcohol consumption promotes liver inflammation by increasing the translocation of gut-derived endotoxins to the portal circulation and activating Kupffer cells to produce TNF-alpha through the LPS/Toll like receptor (TLR) 4 pathways. TNF-alpha induces hepatocellular damage. When alcohol intake is chronic and heavy, steatosis is caused via generation of acetaldehyde, reactive oxygen species (ROS) and ER stress. ROS inhibits key hepatic transcriptional regulators such as AMP-activated kinase (AMPK) and peroxisome proliferator-activated receptor alpha (PPAR-alpha), which are responsible for fatty acid oxidation and export via ACC and CPT-1. The blockade of AMPK also leads to overexpression of SREBP-1, resulting in an increase of de novo lipogenesis. Moreover, excessive intracellular ROS production induced by ethanol and its metabolite have a critical role in ethanol-induced apoptosis, which may be the critical process in the exacerbation of ALD. It is inferred that the apoptotic signal derived from ROS that was produced by NOX, is mainly transduced through the JNK and p38 MAPK pathways.

## Diseases
* Alcoholic liver disease (H02516)

## Related pathways
* Fatty acid biosynthesis (map00061)
* Fatty acid degradation (map00071)
* Lipopolysaccharide biosynthesis (map00540)
* Biosynthesis of unsaturated fatty acids (map01040)
* Spliceosome (map03040)
* MAPK signaling pathway (map04010)
* NF-kappa B signaling pathway (map04064)
* AMPK signaling pathway (map04152)
* Apoptosis (map04210)
* Wnt signaling pathway (map04310)
* Complement and coagulation cascades (map04610)
* Toll-like receptor signaling pathway (map04620)
* IL-17 signaling pathway (map04657)
* TNF signaling pathway (map04668)
* Adipocytokine signaling pathway (map04920)
* Alcoholism (map05034)
* Hepatocellular carcinoma (map05225)

## References
* Louvet A and Mathurin P. Alcoholic liver disease: mechanisms of injury and targeted treatment. Nat Rev Gastroenterol Hepatol 12:231-42 (2015) doi:10.1038/nrgastro.2015.35
* Gao B and Bataller R. Alcoholic liver disease: pathogenesis and new therapeutic targets. Gastroenterology 141:1572-85 (2011) doi:10.1053/j.gastro.2011.09.002
* Magdaleno F et al. Key Events Participating in the Pathogenesis of Alcoholic Liver Disease. Biomolecules 7:E9 (2017) doi:10.3390/biom7010009
* Lucey MR et al. Alcoholic hepatitis. N Engl J Med 360:2758-69 (2009) doi:10.1056/NEJMra0805786
* Nagy LE et al. Linking Pathogenic Mechanisms of Alcoholic Liver Disease With Clinical Phenotypes. Gastroenterology 150:1756-68 (2016) doi:10.1053/j.gastro.2016.02.035
* Fujii H and Kawada N. Fibrogenesis in alcoholic liver disease. World J Gastroenterol 20:8048-54 (2014) doi:10.3748/wjg.v20.i25.8048
* Kim MS et al. Optimal management for alcoholic liver disease: Conventional medications, natural therapy or combination? World J Gastroenterol 22:8-23 (2016) doi:10.3748/wjg.v22.i1.8
* You M and Crabb DW. Recent advances in alcoholic liver disease II. Minireview: molecular mechanisms of alcoholic fatty liver. Am J Physiol Gastrointest Liver Physiol 287:G1-6 (2004) doi:10.1152/ajpgi.00056.2004
* Nagy LE. The Role of Innate Immunity in Alcoholic Liver Disease. Alcohol Res 37:237-50 (2015)
* Gao B et al. Innate immunity in alcoholic liver disease. Am J Physiol Gastrointest Liver Physiol 300:G516-25 (2011) doi:10.1152/ajpgi.00537.2010
* Wang HJ et al. Inflammation in alcoholic liver disease. Annu Rev Nutr 32:343-68 (2012) doi:10.1146/annurev-nutr-072610-145138
* McCullough RL et al. Complement Factor D protects mice from ethanol-induced inflammation and liver injury. Am J Physiol Gastrointest Liver Physiol 315:G66-G79 (2018) doi:10.1152/ajpgi.00334.2017
* Kawaratani H et al. The effect of inflammatory cytokines in alcoholic liver disease. Mediators Inflamm 2013:495156 (2013) doi:10.1155/2013/495156
* Szabo G and Bala S. Alcoholic liver disease and the gut-liver axis. World J Gastroenterol 16:1321-9 (2010) doi:10.3748/wjg.v16.i11.1321
* Kawaratani H et al. Therapeutic strategies for alcoholic liver disease: Focusing on inflammation and fibrosis (Review). Int J Mol Med 40:263-270 (2017) doi:10.3892/ijmm.2017.3015
* Roh YS and Seki E. Toll-like receptors in alcoholic liver disease, non-alcoholic steatohepatitis and carcinogenesis. J Gastroenterol Hepatol 28 Suppl 1:38-42 (2013) doi:10.1111/jgh.12019
* Rogers CQ et al. Adiponectin and alcoholic fatty liver disease. IUBMB Life 60:790-7 (2008) doi:10.1002/iub.124
* You M et al. Signal Transduction Mechanisms of Alcoholic Fatty Liver Disease: Emer ging Role of Lipin-1. Curr Mol Pharmacol 10:226-236 (2017) doi:10.2174/1874467208666150817112109
* You M et al. Sirtuin 1 signaling and alcoholic fatty liver disease. Hepatobiliary Surg Nutr 4:88-100 (2015) doi:10.3978/j.issn.2304-3881.2014.12.06
* Ren R et al. Emerging Roles of SIRT1 in Alcoholic Liver Disease. Int J Biol Sci 16:3174-3183 (2020) doi:10.7150/ijbs.49535
* Purohit V et al. Molecular mechanisms of alcoholic fatty liver. Alcohol Clin Exp Res 33:191-205 (2009) doi:10.1111/j.1530-0277.2008.00827.x
* Hyun J et al. Pathophysiological Aspects of Alcohol Metabolism in the Liver. Int J Mol Sci 22:5717 (2021) doi:10.3390/ijms22115717
* Combs TP and Marliss EB. Adiponectin signaling in the liver. Rev Endocr Metab Disord 15:137-47 (2014) doi:10.1007/s11154-013-9280-6
* Ceni E et al. Pathogenesis of alcoholic liver disease: role of oxidative metabolism. World J Gastroenterol 20:17756-72 (2014) doi:10.3748/wjg.v20.i47.17756
* Kong LZ et al. Pathogenesis, Early Diagnosis, and Therapeutic Management of Alcoholic Liver Disease. Int J Mol Sci 20:E2712 (2019) doi:10.3390/ijms20112712
* Ohashi K et al. Alcoholic liver disease: A current molecular and clinical perspective. Liver Res 2:161-172 (2018) doi:10.1016/j.livres.2018.11.002
* You M and Arteel GE. Effect of ethanol on lipid metabolism. J Hepatol 70:237-248 (2019) doi:10.1016/j.jhep.2018.10.037
* Bi L et al. The role of lipin-1 in the pathogenesis of alcoholic fatty liver. Alcohol Alcohol 50:146-51 (2015) doi:10.1093/alcalc/agu102
* Ali H et al. Lipid peroxidation derived reactive aldehydes in alcoholic liver disease. Curr Opin Toxicol 13:110-117 (2019) doi:10.1016/j.cotox.2018.10.003
* Yin H et al. Deletion of SIRT1 from hepatocytes in mice disrupts lipin-1 signaling and aggravates alcoholic fatty liver. Gastroenterology 146:801-11 (2014) doi:10.1053/j.gastro.2013.11.008
* Stickel F and Hampe J. Genetic determinants of alcoholic liver disease. Gut 61:150-9 (2012) doi:10.1136/gutjnl-2011-301239
* Yang CF et al. NOX4/ROS mediate ethanolinduced apoptosis via MAPK signal pathway in L02 cells. Int J Mol Med 41:2306-2316 (2018) doi:10.3892/ijmm.2018.3390
* PubMed ids linked to this entry: 15194557, 18709650, 19032584, 19553649, 20238398, 21252049, 21920463, 22110053, 22524187, 23855294, 24262277, 24297186, 24385684, 25009376, 25548474, 25595739, 25782093, 26005675, 26278388, 26695748, 26755857, 26919968, 28134813, 28627645, 29336467, 29597356, 30658725, 31159489, 31214376, 31263795, 33162823, 34071962
